Chorismate biosynthesis in Neisseria gonorrhoeae

Class: Metabolic intermediate biosynthesis

Sub-pathway: chorismate from D-erythrose 4-phosphate and phosphoenolpyruvate
Step 2 of 7: 3-dehydroquinate synthase, gene aroB, UniProt O50468, EC 4.2.3.4
  7-phospho-2-dehydro-3-deoxy-D-arabino-heptonate = 3-dehydroquinate + phosphate [RHEA:21968]
  Cofactors: NAD(+), Co(2+), Zn(2+)
  Location: Cytoplasm
  Function: Catalyzes the conversion of 3-deoxy-D-arabino-heptulosonate 7-phosphate (DAHP) to dehydroquinate (DHQ).
  Evidence for the pathway: by sequence model
Step 4 of 7: Shikimate dehydrogenase (NADP(+)), gene aroE, UniProt P95361, EC 1.1.1.25
  shikimate + NADP(+) = 3-dehydroshikimate + NADPH + H(+) [RHEA:17737]
  Function: Involved in the biosynthesis of the chorismate, which leads to the biosynthesis of aromatic amino acids. Catalyzes the reversible NADPH linked reduction of 3-dehydroshikimate (DHSA) to yield shikimate (SA).
  Evidence for the pathway: by sequence model
Step 5 of 7: Shikimate kinase, gene aroK, UniProt O50467, EC 2.7.1.71
  shikimate + ATP = 3-phosphoshikimate + ADP + H(+) [RHEA:13121]
  Location: Cytoplasm
